MIBiG BGC0000813: K-252a

Organism: Nonomuraea longicatena (NCBI taxon 83682)
Biosynthetic class: other ('Alkaloid')
Locus: DQ399653.1
Annotation: completeness unknown, quality questionable.

Compounds
K-252a: C27H21N3O5, 467.1481 Da; SMILES [H][C@]12C[C@@](O)(C(=O)OC)[C@](C)(O1)N1C3=C(C=CC=C3)C3=C1C1=C(C4=C(C=CC=C4)N21)C1=C3CNC1=O; bioactivity: inhibitor at 32.9 nanomolar; database ids pubchem:3035817, npatlas:NPA02183

Genes, in cluster order
inkT (ABD59203.1; 294 aa, - strand): InkT
inkH (ABD59204.1; 268 aa, - strand): InkH. predicted role: other
inkR (ABD59205.1; 300 aa, + strand): InkR. predicted role: regulatory
inkL (ABD59206.1; 282 aa, - strand): InkL. predicted role: biosynthetic, additional; domain order NAD_binding_4
inkB (ABD59207.1; 304 aa, - strand): InkB. predicted role: biosynthetic, additional; domain order NAD_binding_4
inkA (ABD59208.1; 369 aa, - strand): InkA. predicted role: biosynthetic, additional
inkM (ABD59209.1; 377 aa, - strand): InkM
inkY (ABD59210.1; 171 aa, - strand): InkY. predicted role: biosynthetic, additional; domains p450
inkG (ABD59211.1; 383 aa, - strand): InkG. predicted role: biosynthetic, additional; domains MGT
inkO (ABD59212.1; 486 aa, + strand): InkO. predicted role: biosynthetic, additional; domains Pyr_redox_2
inkD (ABD59213.1; 1031 aa, + strand): InkD. predicted role: biosynthetic; domains indsynth
inkE (ABD59214.1; 525 aa, + strand): InkE. predicted role: biosynthetic, additional
inkP (ABD59215.1; 175 aa, + strand): InkP. predicted role: biosynthetic, additional
inkU (ABD59216.1; 272 aa, + strand): InkU. predicted role: biosynthetic, additional

References: PMID 17396254, doi:10.7164/antibiotics.39.1059